ModelSEED model template for Gram-positive bacteria, version 7. Each reaction is followed by the functional roles that bring it into a model.

H2O + ATP + Selenide => Phosphate + AMP + 2 H+ + Selenophosphate (rxn02569; conditional)
  requires: Selenide,water dikinase (EC 2.7.9.3)
H2O + Selenomethionine <=> NH3 + 2-Oxobutyrate + Methaneselenol (rxn03263; conditional)
S-Adenosyl-L-methionine + Selenomethionine <=> S-Adenosyl-homocysteine + Se-Methylselenomethionine (rxn03265; conditional)
ATP + Selenate => PPi + H+ + Adenylylselenate (rxn03373; conditional)
Selenocysteine + O-Succinylhomoserine <=> Succinate + H+ + Selenocystathionine (rxn03383; conditional)
H2O + Selenocystathionine <=> NH3 + Pyruvate + Selenohomocysteine (rxn03379; conditional)
Selenocysteine + O-Phosphorylhomoserine => Phosphate + H+ + Selenocystathionine (rxn06820; conditional)
S-Adenosyl-L-methionine + Selenocysteine <=> S-Adenosyl-homocysteine + H+ + Se-Methylselenocysteine (rxn11633; conditional)

The pathway above is Selenocompound metabolism.